TVS1 (SGD:S000000657)
Organism: Saccharomyces cerevisiae S288C
Type: Gene Ontology causal activity model

Annotated activities:
- TVS1 acts in regulation of cell size [PMID 12089449]
- TVS1 has no recorded molecular function [GO_REF:0000015]
Other statements:
- TVS1 (located in cytoplasm) [PMID 14562095]